proatranorin II (cpd47000) in ModelSEED biochemistry

formula C18H17O8, charge -1, mass 361.328; SMILES Cc1cc(OC(=O)c2c(C)cc(O)c(CO)c2O)c(C)c(O)c1C(=O)[O-]; InChIKey OWDMCBYTWXMTNI-UHFFFAOYSA-M

MetaCyc CPD-25214

Formed in:
- O2 + Reduced flavin + 4-O-demethylbarbatate <=> H2O + H+ + Flavin + proatranorin II (rxn57172)
Consumed in:
- O2 + Reduced flavin + proatranorin II <=> 2 H2O + H+ + Flavin + proatranorin III (rxn58371)
- O2 + Reduced flavin + proatranorin II <=> H2O + H+ + Flavin + proatranorin VI (rxn59064)